# DNA repair protein RecN (recN, b2616, UniProt P05824)

Organism: Escherichia coli K-12 MG1655
General function: SOS response
Specific function: May be involved in recombinational repair of damaged DNA.

## Gene Ontology
Function: ATP binding; cellular response to DNA damage stimulus; cytoplasm; double-strand break repair; double-strand break repair via homologous recombination; SOS response